Nicardipine
KEGG drug group DG00323

Class
* Cardiovascular agent
* DG01575  Calcium channel blocker
* DG01496  Calcium channel L type blocker
* DG03231  Antihypertensive
* DG01928  Dihydropyridine calcium channel blocker
* Metabolizing enzyme substrate
* DG01633  CYP3A/CYP3A4 substrate
* DG02913  CYP3A4 substrate

Members
* D08270  Nicardipine (INN)
* D00617  Nicardipine hydrochloride (JP19/USAN)  <JP/US>

Comment
* ATC code: C08CA04
